Caption: Specific (A) and general (B) responsive back up circuitries. (A) The Hxt1/Hxt2 responsive backup circuit. Extracellular glucose concentration is sensed by two membrane receptors on the outer yeast membrane, Rgt2 and Snf3. These receptors, once activated by glucose, initiate a signal cascade that induces the transcription of the Hxt gene family of hexose transporters encoding membrane channels for glucose intake. The flux of incoming glucose generates an increase in intracellular glucose concentration, that, in turn, represses the transcription of Hxt2. (B) Three possibilities for feedback in RBCs. For one duplicate gene to sense and respond to its partners’ intactness, feedback mechanisms must be at play. In this diagram, duplicates are represented as ovals that lie embedded within a reaction pathway illustrated by the consecutive arrows. Lines A, B and C represent the three feedback possibilities, namely, simple negative regulation (A), substrate induction (B), and end-product regulation (C).
Paper: The regulatory utilization of genetic redundancy through responsive backup circuits. Ran Kafri, et al. Proc Natl Acad Sci U S A. 2006 Aug 1;103(31):11653-11658. PMC1513536, F1
Pathway figure: Specific (A) and general (B) responsive back up circuitries
